Organism: Homo sapiens
Source: TCDB, family

Members (2):
INSIG1, INSIG2

Category: Insulin-induced Gene 1 & 2 Protein (INSIG)